Pathway figure: Obesity Attenuates Ventilator-Induced Lung Injury by Modulating the STAT3–SOCS3 Pathway
Paper: Obesity Attenuates Ventilator-Induced Lung Injury by Modulating the STAT3–SOCS3 Pathway. Shih-Wei Wu, et al. Front Immunol. 2021;12:720844. PMC8417798, F9
Text mining of the figure suggests these Homo sapiens genes: JAK2, STAT3, SOCS3, WNK4
Text mining of the figure suggests these Mus musculus genes: Jak2, Stat3, Socs3, Wnk4

Caption: Proposed mechanism of obesity-mediated attenuation of ventilator-induced lung injury. In obesity, higher circulating levels of IL-6 result in the activation of JAK2–STAT3/NFκB and overexpression of SOCS3 at the baseline status, the so-called chronic inflammation. The upstream pathway of WNK4 includes NFκB, SOCS3, and possibly PKC. These proteins also account for the baseline upregulation of WNK4 in obesity. After mechanical stretching (brown color), signal transduction via JAK2 is hindered immediately by the existing SOCS3 overexpression in obesity. Subsequently, the inhibition of JAK2 signaling retards the STAT3–SOCS3 and NFκB cascades and the WNK4 axis. Eventually, VILI is also attenuated.
